Possible Homo sapiens genes, matched automatically to the figure's text: TSC2, NOX4, UCP2, SIRT1, MTOR, ROS1

Caption: Summary of proposed pathway leading from TGF-β1 receptor binding to ROS generation. The dotted lines denote connections established in a range of cell types. The solid lines denote connections demonstrated in the present work. The protein expression of Sirt1, Pgc1a, Ucp2, and Nox4 did not change in our system. MMP, mitochondrial membrane potential; OCR, oxygen consumption rate; ROS, reactive oxygen species; TCA, tricarboxylic acid cycle; gene and protein names explained in the text. Phosphorylated TSC2 is the inactive form, which is permissive for mTOR activation.
Paper: TGF-β1 stimulates mitochondrial oxidative phosphorylation and generation of reactive oxygen species in cultured mouse podocytes, mediated in part by the mTOR pathway. Yoshifusa Abe, et al. Am J Physiol Renal Physiol. 2013 Nov 15;305(10):F1477-F1490. PMC3840254, F8
Pathway figure: Summary of proposed pathway leading from TGFB1 receptor binding to ROS generation
